# BirA regulon

Organism: Shewanella loihica PV-4
Source: RegPrecise 3
Regulator type: Transcription factor
Regulation mode: repressor
Size: 5 genes in 2 operons
Method: comparative genomics reconstruction; positions are relative to the first gene's start codon

Regulated operons:
- bioA. Site: CTGTCAACG-(15)-GGTTTACTA at -60 (score 8). Genes: bioA (Shew_1718): Adenosylmethionine-8-amino-7-oxononanoate aminotransferase (EC 2.6.1.62).
- bioB-bioF-bioC-bioD. Site: TAGTAAACC-(15)-CGTTGACAG at -122 (score 8). Genes: bioB (Shew_1719): Biotin synthase (EC 2.8.1.6); bioF (Shew_1720): 8-amino-7-oxononanoate synthase (EC 2.3.1.47); bioC (Shew_1721): Biotin synthesis protein bioC; bioD (Shew_1722): Dethiobiotin synthetase (EC 6.3.3.3).

Biological process: Biotin biosynthesis
Effector: Biotin
Regulator family: BirA
Regulator locus tag: Shew_0142
Regulog: BirA - Shewanellaceae
